MNXR154882: BIOMASS MeasuredSOLUTES CDMG

Reaction: 1gMeasuredSolutes2 = BIOMASS + 7.73333333333333e-08 UDP-N-acetyl-alpha-D-muramoyl-L-alanyl-gamma-D-glutamyl-L-lysine + 1.3655e-05 UDP-N-acetyl-alpha-D-muramoyl-L-alanyl-gamma-D-glutamyl-L-lysyl-D-alanyl-D-alanine + 1.83333333333333e-07 NADH + 1.23583333333333e-05 UDP-N-acetyl-alpha-D-mannosamine + 1e-06 GMP + 0.0073815198624537 UTP + 0.00082713918858427 IMP + 0.000930858135601723 UDP + 0.000832021974702629 CDP + 0.000140997483565739 GDP + 0.000600864756467935 CMP + 4.07473333333333e-05 5-amino-1-(5-phospho-beta-D-ribosyl)imidazole-4-carboxamide + 0.000852643850575468 GTP + 0.00228903969395167 CTP + 0.000251158 acetyl-CoA + 0.000192739333333333 5-phospho-alpha-D-ribose 1-diphosphate + 1.01913333333333e-05 N(1)-(5-phospho-beta-D-ribosyl)glycinamide + 0.000386460666666667 UDP-N-acetyl-alpha-D-glucosamine + 0.000118894666666667 ADP-beta-D-ribose + 1.22133333333333e-06 (2S)-2-[5-amino-1-(5-phospho-beta-D-ribosyl)imidazole-4-carboxamido]succinate + 5.23233333333333e-06 succinyl-CoA + 0.00249409889766259 UMP + 4.28646666666667e-05 5-amino-1-(5-phospho-beta-D-ribosyl)imidazole + 0.000143479333333333 malonyl-CoA + 0.000181107333333333 UDP-N-acetyl-alpha-D-muramate + 0.0107578645424233 beta-D-fructose 6-phosphate + 2.39666666666667e-07 5-phospho-beta-D-ribosylamine + 0.000177274 UDP-alpha-D-glucose + 0.00656510781868268 D-glucose 6-phosphate + 1.53733333333333e-05 FMN + 4.36053333333333e-05 FAD + 0.00302503809888867 beta-D-fructose 1,6-bisphosphate + 8.7751e-05 dTDP + 7.46e-07 dIMP + 4.23666666666667e-06 dIDP + 1.9085e-05 D-erythrose 4-phosphate + 1.673e-06 dCMP + 9.5015e-05 dATP + 1.16033333333333e-06 dGTP + 0.000213809666666667 dCTP + 0.000829147333333333 dTTP + 0.0173723983172122 ATP + 0.00326733653519446 ADP + 1.35283333333333e-05 dCDP + 4.61533333333333e-06 dAMP + 0.000109048 dGDP + 0.000204374 D-sedoheptulose 1,7-bisphosphate + 3.29583333333333e-05 NADP(+) + 0.000221609784860776 CoA + 1.6527e-05 4a,5-dihydroriboflavin + 0.000911653304681671 AMP + 1.07153333333333e-05 UDP-N-acetyl-alpha-D-muramoyl-L-alanine + 0.000231240333333333 Undecaprenyl phosphate + 4.1923e-05 D-sedoheptulose 7-phosphate + 1.20343333333333e-05 dADP + 1e-06 dGMP + 4.0375e-05 NADPH + 0.000440383666666667 CDP-glycerol + 6.32866666666667e-06 UDP-N-acetyl-alpha-D-muramoyl-L-alanyl-D-glutamate + 1.09973333333333e-05 NAD(+)
Not balanced or not checked.
Compounds:
- 1gMeasuredSolutes2 (MNXM1091669; biggM:1gMeasuredSolutes2)
- BIOMASS (BIOMASS; mnx:BIOMASS)
- UDP-N-acetyl-alpha-D-muramoyl-L-alanyl-gamma-D-glutamyl-L-lysine (MNXM1094340; biggM:uamagl)
- UDP-N-acetyl-alpha-D-muramoyl-L-alanyl-gamma-D-glutamyl-L-lysyl-D-alanyl-D-alanine (MNXM1094341; biggM:uamaglaa)
- NADH (MNXM10; chebi:57945), C21H27N7O14P2, charge -2, SMILES NC(=O)C1=CN([C@@H]2O[C@H](COP(=O)([O-])OP(=O)([O-])OC[C@H]3O[C@@H](N4C=NC5=C4N=CN=C5N)[C@H](O)[C@@H]3O)[C@@H](O)[C@H]2O)C=CC1
- UDP-N-acetyl-alpha-D-mannosamine (MNXM1101258; chebi:68623), C17H25N3O17P2, charge -2, SMILES CC(=O)N[C@@H]1[C@@H](OP(=O)([O-])OP(=O)([O-])OC[C@H]2O[C@@H](N3C=CC(=O)NC3=O)[C@H](O)[C@@H]2O)O[C@H](CO)[C@@H](O)[C@@H]1O
- GMP (MNXM1101285; chebi:58115), C10H12N5O8P, charge -2, SMILES NC1=NC2=C(N=CN2[C@@H]2O[C@H](COP(=O)([O-])[O-])[C@@H](O)[C@H]2O)C(=O)N1
- UTP (MNXM1101474; chebi:46398), C9H11N2O15P3, charge -4, SMILES O=C1C=CN([C@@H]2O[C@H](COP(=O)([O-])OP(=O)([O-])OP(=O)([O-])[O-])[C@@H](O)[C@H]2O)C(=O)N1
- IMP (MNXM1101868; chebi:58053), C10H11N4O8P, charge -2, SMILES O=C1NC=NC2=C1N=CN2[C@@H]1O[C@H](COP(=O)([O-])[O-])[C@@H](O)[C@H]1O
- UDP (MNXM1102128; chebi:58223), C9H11N2O12P2, charge -3, SMILES O=C1C=CN([C@@H]2O[C@H](COP(=O)([O-])OP(=O)([O-])[O-])[C@@H](O)[C@H]2O)C(=O)N1
- CDP (MNXM1102191; chebi:58069), C9H12N3O11P2, charge -3, SMILES NC1=NC(=O)N([C@@H]2O[C@H](COP(=O)([O-])OP(=O)([O-])[O-])[C@@H](O)[C@H]2O)C=C1
- GDP (MNXM1103285; chebi:58189), C10H12N5O11P2, charge -3, SMILES NC1=NC2=C(N=CN2[C@@H]2O[C@H](COP(=O)([O-])OP(=O)([O-])[O-])[C@@H](O)[C@H]2O)C(=O)N1
- CMP (MNXM1103302; chebi:60377), C9H12N3O8P, charge -2, SMILES NC1=NC(=O)N([C@@H]2O[C@H](COP(=O)([O-])[O-])[C@@H](O)[C@H]2O)C=C1
- 5-amino-1-(5-phospho-beta-D-ribosyl)imidazole-4-carboxamide (MNXM1103365; chebi:58475), C9H13N4O8P, charge -2, SMILES NC(=O)C1=C(N)N([C@@H]2O[C@H](COP(=O)([O-])[O-])[C@@H](O)[C@H]2O)C=N1
- GTP (MNXM1103553; chebi:37565), C10H12N5O14P3, charge -4, SMILES NC1=NC2=C(N=CN2[C@@H]2O[C@H](COP(=O)([O-])OP(=O)([O-])OP(=O)([O-])[O-])[C@@H](O)[C@H]2O)C(=O)N1
- CTP (MNXM1103718; chebi:37563), C9H12N3O14P3, charge -4, SMILES NC1=NC(=O)N([C@@H]2O[C@H](COP(=O)([O-])OP(=O)([O-])OP(=O)([O-])[O-])[C@@H](O)[C@H]2O)C=C1
- acetyl-CoA (MNXM1104266; chebi:57288), C23H34N7O17P3S, charge -4, SMILES CC(=O)SCCNC(=O)CCNC(=O)[C@H](O)C(C)(C)COP(=O)([O-])OP(=O)([O-])OC[C@H]1O[C@@H](N2C=NC3=C2N=CN=C3N)[C@H](O)[C@@H]1OP(=O)([O-])[O-]
- 5-phospho-alpha-D-ribose 1-diphosphate (MNXM1104453; chebi:58017), C5H8O14P3, charge -5, SMILES O=P([O-])([O-])OC[C@H]1O[C@H](OP(=O)([O-])OP(=O)([O-])[O-])[C@H](O)[C@@H]1O
- N(1)-(5-phospho-beta-D-ribosyl)glycinamide (MNXM1104522; chebi:143788), C7H14N2O8P, charge -1, SMILES [NH3+]CC(=O)N[C@@H]1O[C@H](COP(=O)([O-])[O-])[C@@H](O)[C@H]1O
- UDP-N-acetyl-alpha-D-glucosamine (MNXM1104529; chebi:57705), C17H25N3O17P2, charge -2, SMILES CC(=O)N[C@H]1[C@@H](OP(=O)([O-])OP(=O)([O-])OC[C@H]2O[C@@H](N3C=CC(=O)NC3=O)[C@H](O)[C@@H]2O)O[C@H](CO)[C@@H](O)[C@@H]1O
- ADP-beta-D-ribose (MNXM1104545; chebi:191409), C15H23N5O14P2, charge 0, SMILES NC1=C2N=CN([C@@H]3O[C@H](COP(=O)(O)OP(=O)(O)OC[C@H]4O[C@@H](O)[C@H](O)[C@@H]4O)[C@@H](O)[C@H]3O)C2=NC=N1
- (2S)-2-[5-amino-1-(5-phospho-beta-D-ribosyl)imidazole-4-carboxamido]succinate (MNXM1104647; chebi:58443), C13H15N4O12P, charge -4, SMILES NC1=C(C(=O)N[C@@H](CC(=O)[O-])C(=O)[O-])N=CN1[C@@H]1O[C@H](COP(=O)([O-])[O-])[C@@H](O)[C@H]1O
- succinyl-CoA (MNXM1104774; chebi:57292), C25H35N7O19P3S, charge -5, SMILES CC(C)(COP(=O)([O-])OP(=O)([O-])OC[C@H]1O[C@@H](N2C=NC3=C2N=CN=C3N)[C@H](O)[C@@H]1OP(=O)([O-])[O-])[C@@H](O)C(=O)NCCC(=O)NCCSC(=O)CCC(=O)[O-]
- UMP (MNXM1104823; chebi:57865), C9H11N2O9P, charge -2, SMILES O=C1C=CN([C@@H]2O[C@H](COP(=O)([O-])[O-])[C@@H](O)[C@H]2O)C(=O)N1
- 5-amino-1-(5-phospho-beta-D-ribosyl)imidazole (MNXM1105983; chebi:137981), C8H13N3O7P, charge -1, SMILES NC1=C[NH+]=CN1[C@@H]1O[C@H](COP(=O)([O-])[O-])[C@@H](O)[C@H]1O
- malonyl-CoA (MNXM1106093; chebi:57384), C24H33N7O19P3S, charge -5, SMILES CC(C)(COP(=O)([O-])OP(=O)([O-])OC[C@H]1O[C@@H](N2C=NC3=C2N=CN=C3N)[C@H](O)[C@@H]1OP(=O)([O-])[O-])[C@@H](O)C(=O)NCCC(=O)NCCSC(=O)CC(=O)[O-]
- UDP-N-acetyl-alpha-D-muramate (MNXM1107410; chebi:70757), C20H28N3O19P2, charge -3, SMILES CC(=O)N[C@H]1[C@@H](OP(=O)([O-])OP(=O)([O-])OC[C@H]2O[C@@H](N3C=CC(=O)NC3=O)[C@H](O)[C@@H]2O)O[C@H](CO)[C@@H](O)[C@@H]1O[C@H](C)C(=O)[O-]
- beta-D-fructose 6-phosphate (MNXM1107898; chebi:57634), C6H11O9P, charge -2, SMILES O=P([O-])([O-])OC[C@H]1O[C@](O)(CO)[C@@H](O)[C@@H]1O
- 5-phospho-beta-D-ribosylamine (MNXM1363982; chebi:58681), C5H11NO7P, charge -1, SMILES [NH3+][C@@H]1O[C@H](COP(=O)([O-])[O-])[C@@H](O)[C@H]1O
- UDP-alpha-D-glucose (MNXM1364019; chebi:58885), C15H22N2O17P2, charge -2, SMILES O=C1C=CN([C@@H]2O[C@H](COP(=O)([O-])OP(=O)([O-])O[C@H]3O[C@H](CO)[C@@H](O)[C@H](O)[C@H]3O)[C@@H](O)[C@H]2O)C(=O)N1
- D-glucose 6-phosphate (MNXM1364111; chebi:61548), C6H11O9P, charge -2, SMILES O=P([O-])([O-])OC[C@H]1OC(O)[C@H](O)[C@@H](O)[C@@H]1O
- FMN (MNXM1364147; chebi:17621), C17H21N4O9P, charge 0, SMILES CC1=C(C)C=C2C(=C1)N=C1C(=O)NC(=O)N=C1N2C[C@H](O)[C@H](O)[C@H](O)COP(=O)(O)O
- FAD (MNXM1364149; chebi:57692), C27H33N9O15P2, charge 0, SMILES CC1=CC2=C(C=C1C)N(C[C@H](O)[C@H](O)[C@H](O)COP(=O)(O)OP(=O)(O)OC[C@H]1O[C@@H](N3C=NC4=C3N=CN=C4N)[C@H](O)[C@@H]1O)C1=NC(=O)NC(=O)C1=N2
- beta-D-fructose 1,6-bisphosphate (MNXM1364229; chebi:32966), C6H10O12P2, charge -4, SMILES O=P([O-])([O-])OC[C@H]1O[C@](O)(COP(=O)([O-])[O-])[C@@H](O)[C@@H]1O
- dTDP (MNXM152; chebi:58369), C10H13N2O11P2, charge -3, SMILES CC1=CN([C@H]2C[C@H](O)[C@@H](COP(=O)([O-])OP(=O)([O-])[O-])O2)C(=O)NC1=O
- dIMP (MNXM1922; chebi:61194), C10H11N4O7P, charge -2, SMILES O=C1NC=NC2=C1N=CN2[C@H]1C[C@H](O)[C@@H](COP(=O)([O-])[O-])O1
- dIDP (MNXM2174; chebi:62286), C10H11N4O10P2, charge -3, SMILES O=C1NC=NC2=C1N=CN2[C@H]1C[C@H](O)[C@@H](COP(=O)([O-])OP(=O)([O-])[O-])O1
- D-erythrose 4-phosphate (MNXM258; chebi:16897), C4H7O7P, charge -2, SMILES O=C[C@H](O)[C@H](O)COP(=O)([O-])[O-]
- dCMP (MNXM266; chebi:57566), C9H12N3O7P, charge -2, SMILES NC1=NC(=O)N([C@H]2C[C@H](O)[C@@H](COP(=O)([O-])[O-])O2)C=C1
- dATP (MNXM286; chebi:61404), C10H12N5O12P3, charge -4, SMILES NC1=NC=NC2=C1N=CN2[C@H]1C[C@H](O)[C@@H](COP(=O)([O-])OP(=O)([O-])OP(=O)([O-])[O-])O1
- dGTP (MNXM344; chebi:61429), C10H12N5O13P3, charge -4, SMILES NC1=NC2=C(N=CN2[C@H]2C[C@H](O)[C@@H](COP(=O)([O-])OP(=O)([O-])OP(=O)([O-])[O-])O2)C(=O)N1
- dCTP (MNXM360; chebi:61481), C9H12N3O13P3, charge -4, SMILES NC1=NC(=O)N([C@H]2C[C@H](O)[C@@H](COP(=O)([O-])OP(=O)([O-])OP(=O)([O-])[O-])O2)C=C1
- dTTP (MNXM394; chebi:37568), C10H13N2O14P3, charge -4, SMILES CC1=CN([C@H]2C[C@H](O)[C@@H](COP(=O)([O-])OP(=O)([O-])OP(=O)([O-])[O-])O2)C(=O)NC1=O
- ATP (MNXM3; chebi:30616), C10H12N5O13P3, charge -4, SMILES NC1=NC=NC2=C1N=CN2[C@@H]1O[C@H](COP(=O)([O-])OP(=O)([O-])OP(=O)([O-])[O-])[C@@H](O)[C@H]1O
- ADP (MNXM40333; chebi:456216), C10H12N5O10P2, charge -3, SMILES NC1=NC=NC2=C1N=CN2[C@@H]1O[C@H](COP(=O)([O-])OP(=O)([O-])[O-])[C@@H](O)[C@H]1O
- dCDP (MNXM411; chebi:58593), C9H12N3O10P2, charge -3, SMILES NC1=NC(=O)N([C@H]2C[C@H](O)[C@@H](COP(=O)([O-])OP(=O)([O-])[O-])O2)C=C1
- dAMP (MNXM432; chebi:58245), C10H12N5O6P, charge -2, SMILES NC1=NC=NC2=C1N=CN2[C@H]1C[C@H](O)[C@@H](COP(=O)([O-])[O-])O1
- dGDP (MNXM436; chebi:58595), C10H12N5O10P2, charge -3, SMILES NC1=NC2=C(N=CN2[C@H]2C[C@H](O)[C@@H](COP(=O)([O-])OP(=O)([O-])[O-])O2)C(=O)N1
- D-sedoheptulose 1,7-bisphosphate (MNXM507505; chebi:58335), C7H12O13P2, charge -4, SMILES O=C(COP(=O)([O-])[O-])[C@@H](O)[C@H](O)[C@H](O)[C@H](O)COP(=O)([O-])[O-]
- NADP(+) (MNXM5; chebi:58349), C21H25N7O17P3, charge -3, SMILES NC(=O)C1=CC=C[N+]([C@@H]2O[C@H](COP(=O)([O-])OP(=O)([O-])OC[C@H]3O[C@@H](N4C=NC5=C4N=CN=C5N)[C@H](OP(=O)([O-])[O-])[C@@H]3O)[C@@H](O)[C@H]2O)=C1
- CoA (MNXM727276; chebi:57287), C21H32N7O16P3S, charge -4, SMILES CC(C)(COP(=O)([O-])OP(=O)([O-])OC[C@H]1O[C@@H](N2C=NC3=C2N=CN=C3N)[C@H](O)[C@@H]1OP(=O)([O-])[O-])[C@@H](O)C(=O)NCCC(=O)NCCS
- 4a,5-dihydroriboflavin (MNXM727501; chebi:8798), C17H22N4O6, charge 0, SMILES CC1=C(C)C=C2C(=C1)NC1C(=O)NC(=O)N=C1N2C[C@H](O)[C@H](O)[C@H](O)CO
- AMP (MNXM728294; chebi:456215), C10H12N5O7P, charge -2, SMILES NC1=NC=NC2=C1N=CN2[C@@H]1O[C@H](COP(=O)([O-])[O-])[C@@H](O)[C@H]1O
- UDP-N-acetyl-alpha-D-muramoyl-L-alanine (MNXM732162; chebi:83898), C23H33N4O20P2, charge -3, SMILES CC(=O)N[C@H]1[C@@H](OP(=O)([O-])OP(=O)([O-])OC[C@H]2O[C@@H](N3C=CC(=O)NC3=O)[C@H](O)[C@@H]2O)O[C@H](CO)[C@@H](O)[C@@H]1O[C@H](C)C(=O)N[C@@H](C)C(=O)[O-]
- Undecaprenyl phosphate (MNXM733031; biggM:udcpp), C55H90O4P, charge -1, SMILES CC(C)=CCCC(C)=CCCC(C)=CCCC(C)=CCCC(C)=CCCC(C)=CCCC(C)=CCCC(C)=CCCC(C)=CCCC(C)=CCCC(C)=CCOP(=O)([O-])O
- D-sedoheptulose 7-phosphate (MNXM733314; chebi:57483), C7H13O10P, charge -2, SMILES O=C(CO)[C@@H](O)[C@H](O)[C@H](O)[C@H](O)COP(=O)([O-])[O-]
- dADP (MNXM735047; chebi:57667), C10H12N5O9P2, charge -3, SMILES NC1=NC=NC2=C1N=CN2[C@H]1C[C@H](O)[C@@H](COP(=O)([O-])OP(=O)([O-])[O-])O1
- dGMP (MNXM736654; chebi:57673), C10H12N5O7P, charge -2, SMILES NC1=NC2=C(N=CN2[C@H]2C[C@H](O)[C@@H](COP(=O)([O-])[O-])O2)C(=O)N1
- NADPH (MNXM738702; chebi:57783), C21H26N7O17P3, charge -4, SMILES NC(=O)C1=CN([C@@H]2O[C@H](COP(=O)([O-])OP(=O)([O-])OC[C@H]3O[C@@H](N4C=NC5=C4N=CN=C5N)[C@H](OP(=O)([O-])[O-])[C@@H]3O)[C@@H](O)[C@H]2O)C=CC1
- CDP-glycerol (MNXM740148; chebi:58311), C12H19N3O13P2, charge -2, SMILES NC1=NC(=O)N([C@@H]2O[C@H](COP(=O)([O-])OP(=O)([O-])OC[C@H](O)CO)[C@@H](O)[C@H]2O)C=C1
- UDP-N-acetyl-alpha-D-muramoyl-L-alanyl-D-glutamate (MNXM741611; chebi:83900), C28H39N5O23P2, charge -4, SMILES CC(=O)N[C@H]1[C@@H](OP(=O)([O-])OP(=O)([O-])OC[C@H]2O[C@@H](N3C=CC(=O)NC3=O)[C@H](O)[C@@H]2O)O[C@H](CO)[C@@H](O)[C@@H]1O[C@H](C)C(=O)N[C@@H](C)C(=O)N[C@H](CCC(=O)[O-])C(=O)[O-]
- NAD(+) (MNXM8; chebi:57540), C21H26N7O14P2, charge -1, SMILES NC(=O)C1=CC=C[N+]([C@@H]2O[C@H](COP(=O)([O-])OP(=O)([O-])OC[C@H]3O[C@@H](N4C=NC5=C4N=CN=C5N)[C@H](O)[C@@H]3O)[C@@H](O)[C@H]2O)=C1

The same reaction in each source database:
- BiGG BIOMASS_MeasuredSOLUTES_CDMG (BIOMASS MeasuredSOLUTES CDMG): 1gMeasuredSolutes2 = BIOMASS + 1.22133333333333e-06 (S)-2-[5-Amino-1-(5-phospho-D-ribosyl)imidazole-4-carboxamido]succinate + 0.000251158 Acetyl-CoA + 0.00326733653519446 ADP C10H12N5O10P2 + 0.000118894666666667 ADPribose C15H21N5O14P2 + 4.07473333333333e-05 5-Amino-1-(5-Phospho-D-ribosyl)imidazole-4-carboxamide + 4.28646666666667e-05 5-amino-1-(5-phospho-D-ribosyl)imidazole + 0.000911653304681671 AMP C10H12N5O7P + 0.0173723983172122 ATP C10H12N5O13P3 + 0.000832021974702629 CDP C9H12N3O11P2 + 0.000600864756467935 CMP C9H12N3O8P + 0.000221609784860776 Coenzyme A + 0.00228903969395167 CTP C9H12N3O14P3 + 1.20343333333333e-05 DADP C10H12N5O9P2 + 4.61533333333333e-06 DAMP C10H12N5O6P + 9.5015e-05 DATP C10H12N5O12P3 + 1.35283333333333e-05 DCDP C9H12N3O10P2 + 1.673e-06 DCMP C9H12N3O7P + 0.000213809666666667 DCTP C9H12N3O13P3 + 0.000109048 DGDP C10H12N5O10P2 + 1e-06 DGMP C10H12N5O7P + 1.16033333333333e-06 DGTP C10H12N5O13P3 + 4.23666666666667e-06 DIDP; 2'-deoxyinosine-5'-diphosphate(3-) + 7.46e-07 DIMP C10H12N4O7P + 8.7751e-05 DTDP C10H13N2O11P2 + 0.000829147333333333 DTTP C10H13N2O14P3 + 1.9085e-05 D-Erythrose 4-phosphate + 0.0107578645424233 D-Fructose 6-phosphate + 4.36053333333333e-05 Flavin adenine dinucleotide oxidized + 0.00302503809888867 D-Fructose 1,6-bisphosphate + 1.53733333333333e-05 FMN C17H19N4O9P + 0.00656510781868268 D-Glucose 6-phosphate + 1.01913333333333e-05 N1-(5-Phospho-D-ribosyl)glycinamide + 0.000140997483565739 GDP C10H12N5O11P2 + 1e-06 GMP C10H12N5O8P + 0.000852643850575468 GTP C10H12N5O14P3 + 0.00082713918858427 IMP C10H11N4O8P + 0.000143479333333333 Malonyl CoA C24H33N7O19P3S + 1.09973333333333e-05 Nicotinamide adenine dinucleotide + 1.83333333333333e-07 Nicotinamide adenine dinucleotide - reduced + 3.29583333333333e-05 Nicotinamide adenine dinucleotide phosphate + 4.0375e-05 Nicotinamide adenine dinucleotide phosphate - reduced + 2.39666666666667e-07 5-Phospho-beta-D-ribosylamine + 0.000192739333333333 5-Phospho-alpha-D-ribose 1-diphosphate + 1.6527e-05 Reduced riboflavin + 0.000204374 Sedoheptulose 1,7-bisphosphate + 4.1923e-05 Sedoheptulose 7-phosphate + 5.23233333333333e-06 Succinyl-CoA + 0.000386460666666667 UDP-N-acetyl-D-glucosamine + 1.23583333333333e-05 UDP-N-acetyl-D-mannosamine + 1.07153333333333e-05 UDP-N-acetylmuramoyl-L-alanine + 6.32866666666667e-06 UDP-N-acetylmuramoyl-L-alanyl-D-glutamate + 0.000181107333333333 UDP-N-acetylmuramate + 0.000231240333333333 Undecaprenyl phosphate + 0.000930858135601723 UDP C9H11N2O12P2 + 0.000177274 UDPglucose + 0.00249409889766259 UMP C9H11N2O9P + 0.0073815198624537 UTP C9H11N2O15P3 + 0.000440383666666667 CDPglycerol C12H19N3O13P2 + 7.73333333333333e-08 UDP-N-acetyl-alpha-D-muramoyl-L-alanyl-gamma-D-glutamyl-L-lysine + 1.3655e-05 UDP-N-acetyl-alpha-D-muramoyl-L-alanyl-gamma-D-glutamyl-L-lysyl-D-alanyl-D-alanine
